Organism: Escherichia coli (strain K12 / DH10B)

Sub-pathway: L-histidine from 5-phospho-alpha-D-ribose 1-diphosphate
Step 1 of 9: ATP phosphoribosyltransferase, gene hisG (ECDH10B_2167), UniProt B1X6V6, EC 2.4.2.17
  1-(5-phospho-beta-D-ribosyl)-ATP + diphosphate = 5-phospho-alpha-D-ribose 1-diphosphate + ATP [RHEA:18473]
  Cofactors: Mg(2+)
  Regulation: Feedback inhibited by histidine.
  Location: Cytoplasm
  Evidence for the pathway: by sequence model
Step 4 of 9: 1-(5-phosphoribosyl)-5-[(5-phosphoribosylamino)methylideneamino] imidazole-4-carboxamide isomerase, gene hisA (ECDH10B_2172), UniProt B1X6W1, EC 5.3.1.16
  1-(5-phospho-beta-D-ribosyl)-5-[(5-phospho-beta-D-ribosylamino)methylideneamino]imidazole-4-carboxamide = 5-[(5-phospho-1-deoxy-D-ribulos-1-ylimino)methylamino]-1-(5-phospho-beta-D-ribosyl)imidazole-4-carboxamide [RHEA:15469]
  Location: Cytoplasm
  Evidence for the pathway: by sequence model
Step 5 of 9: Imidazole glycerol phosphate synthase subunit HisF, gene hisF (ECDH10B_2173), UniProt B1X6W2, EC 4.3.2.10
  5-[(5-phospho-1-deoxy-D-ribulos-1-ylimino)methylamino]-1-(5-phospho-beta-D-ribosyl)imidazole-4-carboxamide + L-glutamine = D-erythro-1-(imidazol-4-yl)glycerol 3-phosphate + 5-amino-1-(5-phospho-beta-D-ribosyl)imidazole-4-carboxamide + L-glutamate + H(+) [RHEA:24793]
  Location: Cytoplasm
  Evidence for the pathway: by sequence model
Step 7 of 9: Histidinol-phosphate aminotransferase, gene hisC (ECDH10B_2169), UniProt B1X6V8, EC 2.6.1.9
  L-histidinol phosphate + 2-oxoglutarate = 3-(imidazol-4-yl)-2-oxopropyl phosphate + L-glutamate [RHEA:23744]
  Cofactors: pyridoxal 5'-phosphate
  Evidence for the pathway: by sequence model

Pathway: L-histidine biosynthesis (amino-acid biosynthesis) in Escherichia coli (strain K12 / DH10B).
